Pathway figure: Percent identities and Ka/Ks ratios of monolignol biosynthetic genes
Paper: Genetic, transcriptional, and regulatory landscape of monolignol biosynthesis pathway in Miscanthus × giganteus. Xiaofei Zeng, et al. Biotechnol Biofuels. 2020;13:179. PMC7590476, F4

Caption: Percent identities and Ka/Ks ratios of monolignol biosynthetic genes. The major monolignol biosynthetic genes (dark colors) showed a higher percent identities and b lower Ka/Ks ratios than the non-major genes (light colors)
